Possible Homo sapiens genes, matched automatically to the figure's text: CHRM4, COMT, CHRM1, GDNF, CARTPT, LAG3, LEP, ADCYAP1, CALY, MDK, PTH, SCG5, OPRK1, PTPRN, POMC

Caption: (A) Canonical pathway (Modified from IPA) for Dopamine Receptor Signaling [−log(P-value) = 2.97; Z-score = 1.89]. (B) Function group network (Modified from IPA) for Concentration of Dopamine (P < 0.0001; Z-score = 0.79).
Paper: Influence of prenatal transportation stress-induced differential DNA methylation on the physiological control of behavior and stress response in suckling Brahman bull calves. Brittni P Littlejohn, et al. J Anim Sci. 2020 Jan;98(1):skz368. PMC6986441, F3
Pathway figure: Canonical pathway (Modified from IPA) for Dopamine Receptor Signaling [−log(P-value) = 2.97; Z-score = 1.89]
